Cd248
Organism: Mus musculus
Protein name: Endosialin

Ligands in cell-cell communication lists:
1. Mmrn2 (Multimerin-2): listed by ConnectomeDB2025, LIANA mouse consensus; inferred from the human pair; PMID 28671670
2. Fn1 (Fibronectin): listed by ConnectomeDB2025; inferred from the human pair; PMID 17986615